Organism: Thermococcus kodakarensis (strain ATCC BAA-918 / JCM 12380 / KOD1) (Pyrococcus kodakaraensis (strain KOD1))

Sub-pathway: L-threonine from L-aspartate
Step 4 of 5: Homoserine kinase, gene thrB (TK1444), UniProt Q5JH53, EC 2.7.1.39
  L-homoserine + ATP = O-phospho-L-homoserine + ADP + H(+) [RHEA:13985]
  Location: Cytoplasm
  Function: Catalyzes the ATP-dependent phosphorylation of L-homoserine to L-homoserine phosphate.
  Evidence for the pathway: by sequence model

Pathway: L-threonine biosynthesis (amino-acid biosynthesis) in Thermococcus kodakarensis (strain ATCC BAA-918 / JCM 12380 / KOD1) (Pyrococcus kodakaraensis (strain KOD1)).
